bisphenol E
Mus musculus, Comparative Toxicogenomics Database, MeSH C000705701

Bisphenol E results in increased expression of mRNA:
- Atf3, Igf1r, Msx2 (PMID 37164221)

Bisphenol E results in increased secretion of protein:
- Lep (PMID 31820560)

Effects on cell and tissue processes:
- bisphenol E affects baculum development, in Penis (PMID 37164221)
- bisphenol E affects lipid metabolic process, in 3T3-L1 Cells, Adipocytes (PMID 31820560)
- [bisphenol E affects lipid metabolic process] which results in increased abundance of Lipids, in 3T3-L1 Cells, Adipocytes (PMID 31820560)
- bisphenol E affects male gonad development, in Testis (PMID 37164221)
- bisphenol E affects testosterone biosynthetic process, in Body Regions (PMID 37164221)
- [bisphenol E affects testosterone biosynthetic process] which results in decreased abundance of Testosterone, in Body Regions (PMID 37164221)
